ZFYVE26
Organism: Homo sapiens
Identifier: Q68DK2
Protein name: Zinc finger FYVE domain-containing protein 26

Regulation collected from pathway and interaction resources:
1. KIF13A (Kinesin-like protein KIF13A) activates ZFYVE26 [SIGNOR; PMID 20208530]
2. MYC (Myc proto-oncogene protein) regulates transcription of ZFYVE26 [HTRIdb; PMID 18414489]
3. NR1I2 (Nuclear receptor subfamily 1 group I member 2) induces transcription of ZFYVE26 [HTRI, HTRIdb, DoRothEA confidence D; PMID 19129222]

Intercellular roles and location: intracellular